Pathway: Cell cycle: G2/M phase transition
Organism: Homo sapiens
SIGNOR pathway: SIGNOR-G2-M_trans

Cell cycle progression is a tightly regulated process that depends on the expression and activation of positive and negative regulators of the cell cycle machinery. The term 'cell-cycle checkpoint' refers to mechanisms by which the cell actively halts progression through the cell cycle until it can ensure that an earlier process, such as DNA replication or mitosis, is complete. The G2 checkpoint (also known as the G2/M checkpoint) prevents cells from initiating mitosis when they experience DNA damage during G2, or when they progress into G2 with some unrepaired damage inflicted during previous phases (S or G1). The critical target of the G2 checkpoint is the mitosis-promoting activity of the cyclin B/CDK1 kinase, whose activation after various stresses is inhibited by ATM/ATR, CHK1/CHK2 and/or degradation and/or inhibition of the CDC25 family of phosphatases that normally activate CDK1 at the G2/M boundary (Kastan and Bartek, 2004).

Causal relations, from stimulus to outcome:
- DNA_damage (stimulus) [extracellular] up-regulates ATR (indirect).
  Evidence (PMID 21034966; Homo sapiens): the ATM-Chk2 and ATR-Chk1 pathways, which are activated by DNA double-strand breaks (DSBs) and single-stranded DNA respectively.
- DNA_damage (stimulus) [extracellular] up-regulates ATM (indirect).
  Evidence (PMID 21034966; Homo sapiens): the ATM-Chk2 and ATR-Chk1 pathways, which are activated by DNA double-strand breaks (DSBs) and single-stranded DNA respectively.
- DNA_damage (stimulus) [extracellular] up-regulates the activity of CDKN2A (indirect).
  Evidence (PMID 25101116; Homo sapiens): ARF: a versatile DNA damage response ally at the crossroads of development and tumorigenesis. Alternative reading frame (ARF) is a tumor suppressor protein that senses oncogenic and other stressogenic signals. It can trigger p53-dependent and -independent responses with cell cycle arrest and apoptosis induction being the most prominent ones.
- GFs (stimulus) [extracellular] up-regulates the activity of AKT (protein family) (indirect).
  Evidence (PMID 23300340; Homo sapiens): Akt normally resides in the cytosol under serum-starved conditions, but translocates to the plasma membrane where it is subsequently phosphorylated and activated in response to growth factor treatment. Phosphorylation of Akt at Thr308 by phosphoinositide-dependent kinase-1 (PDK1) and at Ser473 by mammalian target of rapamycin (mTOR) complex 2 (mTORC2) is required for full Akt activation
- ATM (Serine-protein kinase ATM) down-regulates the activity of AKT (protein family) (indirect).
  Evidence (PMID 18534819; Homo sapiens, muscle): The decreased atm expression suggests that atm is involved in the development of insulin resistance through down-regulation of akt activity.
- ATM acts, with unknown effect, on BRCA1 by phosphorylation at Ser1524 (LQNRNYPsQEELIKV).
  Evidence (PMID 10550055; Homo sapiens, breast cancer cell): The brca1 (breast cancer gene 1) tumor suppressor protein is phosphorylated in response to dna damage. Results from this study indicate that the checkpoint protein kinase atm (mutated in ataxia telangiectasia) was required for phosphorylation of brca1 in response to ionizing radiation. Atm resides in a complex with brca1 and phosphorylated brca1 in vivo and in vitro in a region that contains clusters of serine-glutamine residues. Phosphorylation of this domain appears to be functionally important because a mutated brca1 protein lacking two phosphorylation sites failed to rescue the radiation hypersensitivity of a brca1-deficient cell line.Atm-dependent phosphorylation of ser1423 or ser1524 also occurred in vivo,
- ATM up-regulates BRCA1 by phosphorylation at Ser1387 (EDCSGLSsQSDILTT), Ser1457 (SEKAVLTsQKSSEYP), Ser1497 (EPGVERSsPSKCPSL), Ser1524 (LQNRNYPsQEELIKV), Ser1423 (AVLEQHGsQPSNSYP), Ser1542 (EEQQLEEsGPHDLTE), Ser1466 (KSSEYPIsQNPEGLS), Ser1330 (QMRHQSEsQGVGLSD).
  Evidence (PMID 12183412; Homo sapiens, breast cancer cell): Phosphorylation of serine 1387 in brca1 is specifically required for the atm-mediated s-phase checkpoint after ionizing irradiation.We recently reported that brca1 function is required for appropriate cell cycle arrests after ionizing irradiation in both the s-phase and the g2 phase of the cell cycle. We also found that mutation of serine 1423 in brca1, a target of atm phosphorylation, abrogates the g2-m checkpoint but not the ionizing irradiation-induced s-phase checkpoint. Here we demonstrate that mutation of serine 1387 in brca1, another target of atm phosphorylation, conversely abrogates the radiation-induced s-phase arrest but does not affect the g2-m checkpoint.
  Evidence (PMID 10550055; Homo sapiens, breast cancer cell): The brca1 (breast cancer gene 1) tumor suppressor protein is phosphorylated in response to dna damage. phosphorylation of brca1 by the checkpoint kinase atm may be critical for proper responses to dna double-strand breaks
  Evidence (PMID 12024016; Homo sapiens): Results from this study indicate that the checkpoint protein kinase atm (mutated in ataxia telangiectasia) was required for phosphorylation of brca1 in response to ionizing radiation. Brca1 is phosphorylated at tyrosine residues in an atm-dependent, radiation-dependent manner.
  Evidence (PMID 10550055; Homo sapiens, breast cancer cell): However, shrna-mediated depletion of cdk1 alone or small molecule cdk1 inhibition abrogated s phase cell-cycle arrest and the phosphorylation of a subset of atr/atm targets after dna damage. Loss of dna damage-induced checkpoint control was caused by a reduction in formation of brca1-containing foci. Mutation of brca1 at s1497 and s1189/s1191 resulted in loss of cdk1-mediated phosphorylation and also compromised formation of brca1-containing foci.
  Evidence (PMID 10550055; Homo sapiens, breast cancer cell): The brca1 (breast cancer gene 1) tumor suppressor protein is phosphorylated in response to dna damage. phosphorylation of brca1 by the checkpoint kinase atm may be critical for proper responses to dna double-strand breaks. Phosphorylation of brca1 on ser1423 and ser1524 by atm
  Evidence (PMID 10550055; Homo sapiens, breast cancer cell): Phosphorylation of serine 1387 in brca1 is specifically required for the atm-mediated s-phase checkpoint after ionizing irradiation.We recently reported that brca1 function is required for appropriate cell cycle arrests after ionizing irradiation in both the s-phase and the g2 phase of the cell cycle. We also found that mutation of serine 1423 in brca1, a target of atm phosphorylation, abrogates the g2-m checkpoint but not the ionizing irradiation-induced s-phase checkpoint. Here we demonstrate that mutation of serine 1387 in brca1, another target of atm phosphorylation, conversely abrogates the radiation-induced s-phase arrest but does not affect the g2-m checkpoint.
  Evidence (PMID 10550055; Homo sapiens, breast cancer cell): Results from this study indicate that the checkpoint protein kinase atm (mutated in ataxia telangiectasia) was required for phosphorylation of brca1 in response to ionizing radiation. Brca1 is phosphorylated at tyrosine residues in an atm-dependent, radiation-dependent manner.
  Evidence (PMID 19683496; Homo sapiens, lung cancer cell): However, shrna-mediated depletion of cdk1 alone or small molecule cdk1 inhibition abrogated s phase cell-cycle arrest and the phosphorylation of a subset of atr/atm targets after dna damage. Loss of dna damage-induced checkpoint control was caused by a reduction in formation of brca1-containing foci. Mutation of brca1 at s1497 and s1189/s1191 resulted in loss of cdk1-mediated phosphorylation and also compromised formation of brca1-containing foci.
- ATM down-regulates the activity of MDM2 by phosphorylation at Ser386 (DDKITQAsQSQESED), Ser395 (SQESEDYsQPSTSSS), Ser429 (KEESVESsLPLNAIE).
  Evidence (PMID 19816404; Homo sapiens, HEK-293 cell): These data indicate that atm is responsible for directly phosphorylating s386 and s429 after dna damagemdm2 phosphorylation inhibits p53 poly ubiquitination
  Evidence (PMID 17936559; Homo sapiens, SAOS-2 cell): Dephosphorylation stabilizes mdm2 and increases its affinity for p53, inducing p53 degredation. ;phosphorylated s260 and s395 ands260d and s395d mutant peptides inhibited binding of binding of a specific monoclonal antibody raised to mdm2. Phosphorylation of mdm2 regulates p53 degradation.
  Evidence (PMID 11331603; Homo sapiens, NCI-H1299 cell): Atm phosphorylates mdm2 on s395 in vitro. Moreover, s395 appears to be phosphorylated in an atm-dependent manner in vivo the precise mechanism through which s395 phosphorylation attenuates mdm2 function is unclear.
  Evidence (PMID 12383858; in vitro): Dephosphorylation stabilizes mdm2 and increases its affinity for p53, inducing p53 degredation. ;phosphorylated s260 and s395 ands260d and s395d mutant peptides inhibited binding of binding of a specific monoclonal antibody raised to mdm2. Phosphorylation of mdm2 regulates p53 degradation.
- ATM up-regulates the activity of CHEK2 by phosphorylation at Ser35 (SQGSSSQsQGISSSS), Ser33 (TQSQGSSsQSQGISS), Thr68 (SSLETVStQELYSIP), Ser19 (SHGSSACsQPHGSVT), Ser28 (PHGSVTQsQGSSSQS), Thr26 (SQPHGSVtQSQGSSS), Ser50 (TSTMPNSsQSSHSSS).
  Evidence (PMID 10973490; Homo sapiens, HEK-293 cell): Phosphorylation and activation of chk2 are ataxia telangiectasia-mutated (atm) dependent in response to ir
  Evidence (PMID 10973490; Homo sapiens, HEK-293 cell): Here we show that in vitro, atm phosphorylates the ser-gln/thr-gln (sq/tq) cluster domain (scd) on chk2, which contains seven sq/tq motifs, and thr68 is the major in vitro phosphorylation site by atm. Atm predominantly phosphorylates chk2 at thr68, promoting homodimerization and activation via intramolecular trans-autophosphorylation at thr383/387.
  Evidence (PMID 10973490; Homo sapiens, HEK-293 cell): Phosphorylation and activation of chk2 are ataxia telangiectasia-mutated (atm) dependent in response to irser28 was also found to be phosphorylated in an atm-dependent manner
  Evidence (PMID 12024051; Homo sapiens, HEK-293 cell): We show here that autophosphorylation of chk2 produced in a cell-free system requires trans phosphorylation by a wortmannin-sensitive kinase, probably atm or atr
  Evidence (PMID 10973490; Homo sapiens, HEK-293 cell): Phosphorylation and activation of chk2 are ataxia telangiectasia-mutated (atm) dependent in response to iratm- and rad3-related also phosphorylates thr68 in addition to thr26 and ser50, which are not phosphorylated to a significant extent by atm in vitro.
- ATM up-regulates ABL1 by binding.
  Evidence (PMID 9168117; Homo sapiens): Our results demonstrate that the sh3 domain of c-abl interacts with a dpapnpphfp motif (residues 1,373-1,382) of atm.These findings indicate that atm is involved in the activation of c-abl by dna damag
- ATM up-regulates CHEK1 by phosphorylation at Ser345 (LVQGISFsQPTCPDH), Ser317 (ENVKYSSsQPEPRTG).
  Evidence (PMID 20068082; Homo sapiens): Atr (predominantly) or atm (to a lesser extent) phosphorylates chk1 at ser317/345, directly leading to activation.
- ATM up-regulates BUB1 by phosphorylation at Ser314 (SHEDLPAsQERSEVN).
  Evidence (PMID 22099307; Homo sapiens): We also demonstrate that mitotically activated atm phosphorylates bub1, a critical kinetochore protein, on ser314. Atm-mediated bub1 ser314 phosphorylation is required for bub1 activity and is essential for the activation of the spindle checkpoint
- ATM up-regulates PRKDC by phosphorylation at Thr2609 (LTPMFVEtQASQGTL).
  Evidence (PMID 17189255; Homo sapiens): Atm mediates dna-pkcs phosphorylation at thr-2609 as well as at the adjacent (s/t)q motifs within the thr-2609 cluster. In addition, our data suggest that dna-pkcs- and atm-mediated dna-pkcs phosphorylations are cooperative and required for the full activation of dna-pkcs and the subsequent dsb repair.
- ATM up-regulates ABL1 by phosphorylation at Ser446 (PYPGIDLsQVYELLE).
  Evidence (PMID 9168116; Homo sapiens, neuron): Ataxia telangiectasia mutant protein activates c-abl tyrosine kinase in response to ionizing radiation. Atm kinase domain corrects this defect, as it phosphorylates the c-abl tyrosine kinase in vitro at ser 465, leading to the activation of c-abl.
- ATR (Serine/threonine-protein kinase ATR) up-regulates the activity of ATM by phosphorylation at Ser1981 (SLAFEEGsQSTTISS).
  Evidence (PMID 17124492; Homo sapiens): Atr-dependent phosphorylation and activation of atm in response to uv treatment or replication fork stalling. Here, we show that atm phosphorylation at ser1981, a characterised autophosphorylation site, is atr-dependent and atm-independent following replication fork stalling or uv treatment
- ATR up-regulates CHEK1 by phosphorylation at Ser345 (LVQGISFsQPTCPDH), Ser317 (ENVKYSSsQPEPRTG).
  Evidence (PMID 15775976; Homo sapiens): Atr activation typically leads to chk1 phosphorylation and activation. In response to genotoxic stress, chk1 is phosphorylated on serines 317 (s317) and 345 (s345) by the ataxia-telangiectasia-related (atr) protein kinase.
- ATR up-regulates the activity of BRCA1 by phosphorylation at Ser1423 (AVLEQHGsQPSNSYP), Ser1457 (SEKAVLTsQKSSEYP), Ser1280 (QVILAKAsQEHHLSE), Ser1387 (EDCSGLSsQSDILTT), Ser1143 (PMGSSHAsQVCSETP), Thr1394 (SQSDILTtQQRDTMQ).
  Evidence (PMID 11278964; Homo sapiens, lymphoblastoid cell line): Brca1 is phosphorylated at ser-1423 and ser-1524 after ir and uv;however, ser-1387 is specifically phosphorylated after ir, and ser-1457 is predominantly phosphorylated after uv.atr controls brca1 phosphorylation in vivo. Taken together, our results support a model in which atm and atr act in parallel but somewhat overlapping pathways of dna damage signaling but respond primarily to different types of dna lesion.
  Evidence (PMID 11114888; Homo sapiens, HEK-293T cell): Of the four potential phosphoacceptor sites in the BRCA1 (1005–1313) fragment (Ser 1143, Ser 1239, Ser 1280, Ser 1298), Ala substitutions at two sites, Ser 1143 and Ser 1280, reduced the in vitro phosphorylation of GST–BRCA1 (1005–1313) by ATR, whereas substitution of Ser 1239 or Ser 1298 with Ala had little or no effect (Fig. 2C; data not shown). A Ser 1143/Ser 1280 double mutant was a poor substrate for ATR, suggesting that these are the two major in vitro phosphorylation sites on this BRCA1 fragment.   Together, these results demonstrate that ATR and BRCA1 are components of the same genotoxic stress-responsive pathway, and that ATR directly phosphorylates BRCA1 in response to damaged DNA or stalled DNA replication.
  Evidence (PMID 11114888; Homo sapiens, HEK-293T cell): Although no single mutation eliminated the GST–BRCA1 (1314–1863) electrophoretic mobility shift, a quadruple mutant (GST–BRCA14A) containing Ala substitutions at Ser 1387, Thr 1394, Ser 1423, and Ser 1457 showed no alteration in electrophoretic mobility after phosphorylation by ATR-containing immune complexes (Fig.2D). The total incorporation of 32Pi into the GST–BRCA14Asubstrate was reduced by 70% relative to that obtained with wild-type GST–BRCA1 (1314–1863), suggesting that these four residues account for most, but not all of the phosphorylation sites in this fragment.   Together, these results demonstrate that ATR and BRCA1 are components of the same genotoxic stress-responsive pathway, and that ATR directly phosphorylates BRCA1 in response to damaged DNA or stalled DNA replication.
- ATR up-regulates the activity of CHEK2 by phosphorylation at Thr68 (SSLETVStQELYSIP).
  Evidence (PMID 10973490; Homo sapiens, HEK-293 cell): Atm- and rad3-related also phosphorylates thr68 in addition to thr26 and ser50, which are not phosphorylated to a significant extent by atm in vitro.Substitution of thr68 with ala reduced the extent of phosphorylation and activation of chk2 in response to ir
- ATR up-regulates BRCA1 by phosphorylation.
  Evidence (PMID 23422745; Homo sapiens): The phosphorylation of atr and atm substrates, chk1, chk2, h2ax, and brca1 was significantly reduced or abrogated in mutant cells.
- ATR up-regulates PRKDC by phosphorylation at Thr2609 (LTPMFVEtQASQGTL).
  Evidence (PMID 16908529; Homo sapiens): Finally, in vitro atr-mediated phosphorylation at the t2609 cluster was further confirmed by western blot analysis using phosphospecific antibodies against t2647 (fig. ?(Fig.7e),7e), suggesting that dna-pkcs could be the direct target of atr kinase.
- ATR down-regulates the activity of MDM2 by phosphorylation at Ser407 (SSSIIYSsQEDVKEF).
  Evidence (PMID 14654783; Homo sapiens, NCI-H1299 cell): We found that a major kinase responsible for s407 phosphorylation is atrs407 phosphorylation of mdm2 by atr reduces mdm2-dependent export of p53 from nuclei to cytoplasm.
- CDKN2A (Tumor suppressor ARF) stabilizes TP53 [nuclear factor] (indirect).
  Evidence (PMID 12091906; Homo sapiens): P14/p19 ARF functions by antagonizing MDM2 and thereby stabilizing p53 (refs. 17,18). Thus, loss of p14/p19ARF impairs p53-mediated growth arrest and/or apoptosis in response to activated oncogenes
- AKT (protein family: AKT1, AKT2, AKT3) down-regulates the activity of CDKN1B by phosphorylation at Thr157 (GIRKRPAtDDSSTQN), Thr198 (PGLRRRQt).
  Evidence (PMID 18570873; Homo sapiens): Mtor may promote g1 progression in part through sgk1 activation and deregulate the cell cycle in cancers through both akt- and sgk-mediated p27 t157 phosphorylation and cytoplasmic p27 mislocalization.
  Evidence (PMID 12042314; Homo sapiens): Because Thr198-phosphorylated p27Kip1 was localized only in the cytoplasm, Akt might promote 14-3-3 binding to p27Kip1 by phosphorylation at Thr198, allowing its cytoplasmic localization and degradation.
- AKT (protein family) up-regulates the activity of MDM2 by phosphorylation at Ser186 (RQRKRHKsDSISLSF), Ser166 (SSRRRAIsETEENSD), Ser188 (RKRHKSDsISLSFDE).
  Evidence (PMID 11504915; Homo sapiens): Mitogen-induced activation of phosphatidylinositol 3-kinase (pi3-kinase) and its downstream target, the akt/pkb serine-threonine kinase, results in phosphorylation of mdm2 on serine 166 and serine 186. Phosphorylation on these sites is necessary for translocation of mdm2 from the cytoplasm into the nucleus.Both akt expression and serum treatment induced phosphorylation of mdm2 at ser186.
  Evidence (PMID 15169778; Homo sapiens): Stabilization of mdm2 via decreased ubiquitination is mediated by protein kinase b/akt-dependent phosphorylation.
  Evidence (PMID 15169778; Homo sapiens): Stabilization of mdm2 via decreased ubiquitination is mediated by protein kinase b/akt-dependent phosphorylationhere we show that pkb inhibits mdm2 self-ubiquitination via phosphorylation of mdm2 on ser(166) and ser(188)
- AKT (protein family) down-regulates the activity of GSK3B by phosphorylation at Ser9 (SGRPRTTsFAESCKP).
  Evidence (PMID 9373175; Homo sapiens, HEK-293 cell): Evidence that the inhibition of glycogen synthase kinase-3_ by IGF-1 is mediated by PDK1/PKB-induced phosphorylation of Ser-9
- CHEK1 (Serine/threonine-protein kinase Chk1) up-regulates the activity of TP53 [nuclear factor] by phosphorylation at Ser366 (PGGSRAHsSHLKSKK), Ser37 (NVLSPLPsQAMDDLM), Thr18 (EPPLSQEtFSDLWKL), Ser378 (SKKGQSTsRHKKLMF), Ser15 (PSVEPPLsQETFSDL), Ser20 (PLSQETFsDLWKLLP), Thr387 (HKKLMFKtEGPDSD).
  Evidence (PMID 15659650; Homo sapiens, LNCaP cell): Phosphorylation by chk1 of at least three of these sites, Ser366, Ser378, and Thr387, was induced by DNA damage.
  Evidence (PMID 15659650; Homo sapiens, LNCaP cell): CHK1 and CHK2 phosphorylate the p53 N terminus at Ser15, Thr18, Ser20, and Ser37
- CHEK1 down-regulates CDC25A by phosphorylation at Ser124 (PALKRSHsDSLDHDI), Ser293 (GSTKRRKsMSGASPK), Ser279 (VLKRPERsQEESPPG), Ser178 (LFTQRQNsAPARMLS), Thr507 (KFRTKSRtWAGEKSK), Ser76 (SNLQRMGsSESTDSG).
  Evidence (PMID 20068082; Homo sapiens): The signal for ubiquitination after uv and ir exposure is created by phosphorylation of cdc25a mediated by chk1 and chk2, respectively. Chk1 is a major kinase phosphorylating cdc25a (ser76/124) and cdc25c (ser216).
  Evidence (PMID 20068082; Homo sapiens): The signal for ubiquitination after uv and ir exposure is created by phosphorylation of cdc25a mediated by chk1 and chk2, respectively. Chk1 is a major kinase phosphorylating cdc25a (ser76/124) and cdc25c (ser216). regulation;btrc(induces);14-3-3 beta(induces);apoptosis, altered;14-3-3 beta(induces);ccna1(disrupts);cdk2(disrupts);cdk1(disrupts);ccnb1(disrupts);
- BUB1 (Mitotic checkpoint serine/threonine-protein kinase BUB1) up-regulates Mitotic_checkpoint (phenotype) (indirect).
  Evidence (PMID 20888775; Homo sapiens): The multidomain protein kinases bub1 and bubr1 (mad3 in yeast, worms and plants) are central components of the mitotic checkpoint for spindle assembly (sac)
- CHEK2 (Serine/threonine-protein kinase Chk2) stabilizes TP53 [nuclear factor] by phosphorylation at Ser20 (PLSQETFsDLWKLLP), Ser378 (SKKGQSTsRHKKLMF), Ser37 (NVLSPLPsQAMDDLM), Thr18 (EPPLSQEtFSDLWKL), Ser15 (PSVEPPLsQETFSDL), Ser366 (PGGSRAHsSHLKSKK).
  Evidence (PMID 10801407; Homo sapiens): The tumour suppressor protein p53 is stabilised and activated in response to ionising radiation. This is known to depend on the kinase atm;recent results suggest atm acts via the downstream kinase chk2/hcds1, which stabilises p53 at least in part by direct phosphorylation of residue serine 20
  Evidence (PMID 10710310; Homo sapiens): Chk1/chk2 and atm/atr also phosphorylate the effector p53, increasing its stability.We Have demonstrated that the human homologs of the checkpoint kinases, chk1 and chk2/hcds1, phosphorylate at least three dna damage-inducible phosphorylation sites in p53.
  Evidence (PMID 15659650; Homo sapiens): The cell cycle checkpoint kinases CHK1 and CHK2 have been shown to phosphorylate multiple sites in the N-terminal domain of p53, consequently leading to p53 stabilization and activation. Phosphorylation of at least three of these sites, Ser366, Ser378, and Thr387, was induced by DNA damage. On activation, both of these kinases also phosphorylate multiple sites in the p53 N-terminal domain. These include Ser15, Thr18, Ser20, and Ser37, which are all DNA-damageinducible sites
  Evidence (PMID 17339337; Homo sapiens, B-lymphocyte): Chk1/chk2 and atm/atr also phosphorylate the effector p53, increasing its stability.We Have demonstrated that the human homologs of the checkpoint kinases, chk1 and chk2/hcds1, phosphorylate at least three dna damage-inducible phosphorylation sites in p53.
  Evidence (PMID 17339337; Homo sapiens): Chk1/chk2 and atm/atr also phosphorylate the effector p53, increasing its stability. We have demonstrated that the human homologs of the checkpoint kinases, chk1 and chk2/hcds1, phosphorylate at least three dna damage-inducible phosphorylation sites in p53.
  Evidence (PMID 15659650; Homo sapiens, LNCaP cell): The cell cycle checkpoint kinases CHK1 and CHK2 have been shown to phosphorylate multiple sites in the N-terminal domain of p53, consequently leading to p53 stabilization and activation. Phosphorylation of at least three of these sites, Ser366, Ser378, and Thr387, was induced by DNA damage.
  Evidence (PMID 10656682; Homo sapiens): Chk1/chk2 and atm/atr also phosphorylate the effector p53, increasing its stability.We Have demonstrated that the human homologs of the checkpoint kinases, chk1 and chk2/hcds1, phosphorylate at least three dna damage-inducible phosphorylation sites in p53.
  Evidence (PMID 10673501; Homo sapiens, HeLa cell): Chk1/chk2 and atm/atr also phosphorylate the effector p53, increasing its stability.We Have demonstrated that the human homologs of the checkpoint kinases, chk1 and chk2/hcds1, phosphorylate at least three dna damage-inducible phosphorylation sites in p53.
- CHEK2 destabilizes CDC25A by phosphorylation at Ser178 (LFTQRQNsAPARMLS), Ser124 (PALKRSHsDSLDHDI), Ser279 (VLKRPERsQEESPPG), Ser293 (GSTKRRKsMSGASPK).
  Evidence (PMID 14559997; Homo sapiens; Phosphorylation is the signal for ubiquitination): The order and fidelity of cell cycle events in mammals is intimately linked to the integrity of the Chk1 kinase-Cdc25A phosphatase pathway. Chk1 phosphorylation targets Cdc25A for destruction and, as shown here, inhibits interactions between Cdc25A and its mitotic substrate cyclin B1-Cdk1. Phosphorylation of Cdc25A on serine 178 and threonine 507 facilitates 14-3-3 binding, and Chk1 phosphorylates both residues in vitro.
  Evidence (PMID 12676583; Homo sapiens; Phosphorylation is the signal for ubiquitination): We show that ir-induced destruction of cdc25a requires both atm and the chk2-mediated phosphorylation of cdc25a on serine 123. the basal turnover of cdc25a operating in unperturbed s phase required chk1-dependent phosphorylation of serines 123, 178, 278, and 292. Ir-induced acceleration of cdc25a proteolysis correlated with increased phosphate incorporation into these residues generated by a combined action of chk1 and chk2 kinases.
  Evidence (PMID 11298456; Homo sapiens; Phosphorylation is the signal for ubiquitination): We show that IR-induced destruction of Cdc25A requires both ATM and the Chk2-mediated phosphorylation of Cdc25A on serine 123.
- ABL1 (Tyrosine-protein kinase ABL1) up-regulates the activity of RAD52 by phosphorylation at Tyr104 (DLNNGKFyVGVCAFV).
  Evidence (PMID 12379650; Homo sapiens, HEK-293 cell): C-Abl tyrosine kinase associates with and phosphorylates Rad52 on tyrosine 104. he functional significance of c-Abl-dependent phosphorylation of Rad52 is underscored by our findings that cells that express the phosphorylation-resistant Rad52 mutant, in which tyrosine 104 is replaced by phenylalanine, exhibit compromised nuclear foci formation in response to IR.
  Evidence (PMID 12379650; Homo sapiens, HEK-293 cell): We show here that c-Abl tyrosine kinase associates with and phosphorylates Rad52 on tyrosine 104. Importantly, the very same site of Rad52 is phosphorylated on exposure of cells to ionizing radiation (IR).
- ABL1 up-regulates the activity of RAD51 by phosphorylation at Tyr315 (ETRICKIyDSPCLPE).
  Evidence (PMID 10212258; Chlorocebus aethiops, COS-7 cell): Mutation of Rad51 Tyr315, but not Tyr205, Tyr191, or Tyr54 to phenylalanine abolished Rad51 tyrosine phosphorylation by c-Abl (Fig. 3 b). These results strongly suggest that c-Abl phosphorylates Rad51 Tyr315 in vivo
  Evidence (PMID 10212258; Chlorocebus aethiops, COS-7 cell): C-Abl phosphorylates Rad51 in vitro and in vivo. phosphorylation of Rad51 by c-Abl enhances complex formation between Rad51 and Rad52, which cooperates with Rad51 in recombination and repair. c-Abl phosphorylates Rad51 Tyr315
  Evidence (PMID 11684015; Mus musculus, 32D clone3 cell): Phosphorylation of the RAD51 Tyr-315 residue by BCR/ABL appears essential for enhanced DSB repair and drug resistance
- ABL1 up-regulates RAD51 by phosphorylation.
  Evidence (PMID 10212258; Homo sapiens): C-abl phosphorylates rad51 in vitro and in vivo. In assays using purified components, phosphorylation of rad51 by c-abl enhances complex formation between rad51 and rad52, which cooperates with rad51 in recombination and repair
- ABL1 down-regulates RAD51 by phosphorylation at Tyr54 (HTVEAVAyAPKKELI).
  Evidence (PMID 9461559; Homo sapiens): Here we demonstrate that c-abl interacts constitutively with rad51. We show that c-abl phosphorylates rad51 on tyr-54 in vitro. The results also show that treatment of cells with ionizing radiation induces c-abl-dependent phosphorylation of rad51. Phosphorylation of rad51 by c-abl inhibits the binding of rad51 to dna and the function of rad51 in atp-dependent dna strand exchange reactions.
- ABL1 up-regulates the activity of HIPK2 by phosphorylation at Tyr367 (TYLQSRYyRAPEIIL).
  Evidence (PMID 25944899; Homo sapiens): The Tyrosine Kinase c-Abl Promotes Homeodomain-interacting Protein Kinase 2 (HIPK2) Accumulation and Activation in Response to DNA Damage
- BRCA1 (Breast cancer type 1 susceptibility protein) up-regulates the activity of MRE11/RAD50/NBS1 (complex) by binding.
  Evidence (PMID 10426999): BRCA1 encodes a tumor suppressor that is mutated in familial breast and ovarian cancers. Here, it is shown that BRCA1 interacts in vitro and in vivo with hRad50, which forms a complex with hMre11 and p95/nibrin. Upon irradiation, BRCA1 was detected in discrete foci in the nucleus, which colocalize with hRad50.  These data suggest that BRCA1 is important for the cellular responses to DNA damage that are mediated by the hRad50-hMre11-p95 complex.
- BRCA1 up-regulates Cell_cycle_block (phenotype) (indirect).
  Evidence (PMID 15549093): The BRCA1 protein also contributes to cell-cycle arrest and DNA repair by homologous recombination
- CDKN1B (Cyclin-dependent kinase inhibitor 1B) down-regulates the activity of CyclinE/CDK2 (complex) by binding.
  Evidence (PMID 17409098; Homo sapiens): P27, an important cell cycle regulator, blocks the g(1)/s transition in cells by binding and inhibiting cdk2/cyclin a and cdk2/cyclin e complexes (cdk2/e).
- GSK3B (Glycogen synthase kinase-3 beta) destabilizes CyclinD/CDK4 (complex) by phosphorylation; regulator modified by phosphorylation:Ser9.
  Evidence (PMID 23552696; Homo sapiens): Active AKT, a common mediator of cell survival signals induced by radiation through multiple intracellular signaling pathways,11, 12 suppresses apoptosis. AKT positively regulates cyclin D1 expression through inactivation of glycogen synthase kinase 3_ (GSK3_). The AKT-mediated phosphorylation of glycogen synthase kinase 3_ on serine9 decreases its kinase activity for Thr286 of cyclin D1, which inhibits the nuclear export and the cytoplasmic proteasomal degradation of cyclin D1
- GSK3B destabilizes SMAD3 by phosphorylation at Thr66 (NVNTKCItIPRSLDG).
  Evidence (PMID 18172167; Homo sapiens): Mechanistically, axin facilitates gsk3-beta-mediated phosphorylation of smad3 at thr66, which triggers smad3 ubiquitination and degradation.
- PRKDC (DNA-dependent protein kinase catalytic subunit) up-regulates TP53 [nuclear factor] by phosphorylation at Ser15 (PSVEPPLsQETFSDL).
  Evidence (PMID 9363941; Homo sapiens): We demonstrate that phosphorylation of p53 at serines 15 and 37 impairs the ability of mdm2 to inhibit p53-dependent transactivation. We present evidence that these effects are most likely due to a conformational change induced upon phosphorylation of p53. Our studies provide a plausible mechanism by which the induction of p53 can be modulated by dna-pk (or other protein kinases with similar specificity) in response to dna damage.
- MDM2 (E3 ubiquitin-protein ligase Mdm2) destabilizes TP53 [nuclear factor] by ubiquitination.
  Evidence (PMID 10935507; Homo sapiens): Many posttranslational modifications of p53, such as phosphorylation, dephosphorylation, acetylation and ribosylation, have been shown to occur following cellular stress. Some of these modifications may activate the p53 protein, interfere with MDM2 binding and/or dictate cellular localization of p53.
  Evidence (PMID 23150757; Homo sapiens): Dual Roles of MDM2 in the Regulation of p53: Ubiquitination Dependent and Ubiquitination Independent Mechanisms of MDM2 Repression of p53 Activity
  Evidence (PMID 22337874; Homo sapiens): The E3 ubiquitin ligase, MDM2, uses a dual-site mechanism to ubiquitinate and degrade the tumor suppressor protein p53, involving interactions with the N-terminal hydrophobic pocket and the acidic domain of MDM2.
- TP53 (Cellular tumor antigen p53) [nuclear factor] increases the expression of CDKN1A by transcriptional regulation.
  Evidence (PMID 8242752; Homo sapiens, brain): The ability of p53 to activate transcription from specific sequences suggests that genes induced by p53 may mediate its biological role as a tumor suppressor. Using a subtractive hybridization approach, we identified a gene, named WAF1, whose induction was associated with wild-type but not mutant p53 gene expression in a human brain tumor cell line. The WAF1 gene was localized to chromosome 6p21.2, and its sequence, structure, and activation by p53 was conserved in rodents.
  Evidence (PMID 21524151; Homo sapiens): P53 then transcriptionally upregulates the expression of target genes, of which p21 is critical for inhibiting G1/S entry.
  Evidence (PMID 7566157; Homo sapiens): The p21 gene is under the transcriptional control of p53 (ref. 5), suggesting that p21 might promote p53-dependent cell cycle arrest or apoptosis. p21cip1 is a cyclin-dependent kinase (cdk) inhibitor that is transcriptionally activated by p53 in response to dna damage. p53 then transcriptionally upregulates the expression of target genes, of which p21 is critical for inhibiting g1/s entry.
- CDC25A (M-phase inducer phosphatase 1) up-regulates the activity of CyclinE/CDK2 (complex) by dephosphorylation.
  Evidence (PMID 11154267; Homo sapiens, MCF-7 cell): Cyclin E-Cdk2 complexes from p16INK4a-expressing MCF-7 cells are activated in vitro and in vivo by Cdc25A
- CDC25A up-regulates the activity of CyclinD/CDK4 (complex) by dephosphorylation.
  Evidence (PMID 23429262; Homo sapiens, HEK-293 cell): We show that the miRNA-induced silencing of CDC25A increases the tyrosine phosphorylation status of CDK4/6 cyclin-dependent kinases which, in turn, abolishes CDK4/6 capacity to associate with D-type cyclins. This prevents CDK4/6 kinases' activation, impairs downstream events such as cyclin E stimulation and sequesters cells in early G1.
- CDKN1A (Cyclin-dependent kinase inhibitor 1) down-regulates the activity of CyclinE/CDK2 (complex) by binding.
  Evidence (PMID 11154267; Homo sapiens, MCF-7 cell): Overexpression of p16INK4a in cells with functional pRb results in inhibition of both Cdk4- and Cdk6-associated kinase activity and pRb phosphorylation, with subsequent cell cycle arrest (46, 50). In addition, inhibition of D cyclin-Cdk4 complex formation by p16INK4a prevents sequestration of p21Cip1 and p27Kip1 by these complexes in early G1, leading to suppression of cyclin E-Cdk2 activity
- CDKN1A down-regulates the activity of CyclinB/CDK1 (complex) by binding.
  Evidence (PMID 10913154): P21 Inhibits Thr161 Phosphorylation of Cdc2 to Enforce the G2 DNA Damage Checkpoint The cyclin-dependent kinase inhibitor p21 is required for a sustained G2 arrest after activation of the DNA damage checkpoint. Here we have addressed the mechanism by which p21 can contribute to this arrest in G2. We show that p21 blocks the activating phosphorylation of Cdc2 on Thr161
- CDKN1A up-regulates the activity of RB1 (indirect).
  Evidence (PMID 10439039; Homo sapiens): P21 may inhibit cell cycle progression by preventing the phosphorylation of prb.
- RAD52 (DNA repair protein RAD52 homolog) up-regulates DNA_repair (phenotype) (indirect).
  Evidence (PMID 27649245): Homologous recombination (HR) plays an important role in maintaining genomic integrity. It is responsible for repair of the most harmful DNA lesions, DNA double-strand breaks and inter-strand DNA cross-links. HR function is also essential for proper segregation of homologous chromosomes in meiosis, maintenance of telomeres, and resolving stalled replication forks. Defects in HR often lead to genetic diseases and cancer. Rad52 is one of the key HR proteins, which is evolutionarily conserved from yeast to humans  in mammals, Rad52 knockouts showed no significant DNA repair or recombination phenotype.  These new findings indicate an important backup role for Rad52, which complements the main HR mechanism in mammals.
- SMAD3 (SMAD family member 3) represses the expression of MYC [nuclear factor] by transcriptional regulation.
  Evidence (PMID 11689553; Homo sapiens): Down-regulation of c-Myc is a critical event for growth inhibition induced by transforming growth factor-β (TGF-β) and is frequently impaired in cancer cells. We determined a Smad-responsive element in the c-mycpromoter.
  Evidence (PMID 14993291; Homo sapiens): Smad3 is required for both tgf-beta-induced repression of c-myc and subsequent growth arrest in keratinocytes
- RAD51 (DNA repair protein RAD51 homolog 1) up-regulates DNA_repair (phenotype) (indirect).
  Evidence (PMID 27660832): Rad51 is a key component of homologous recombination (HR) to repair DNA double-strand breaks and it forms Rad51 recombinase filaments of broken single-stranded DNA to promote HR. In addition to its role in DNA repair and cell cycle progression, Rad51 contributes to the reprogramming process during the generation of induced pluripotent stem cells
- HIPK2 (Homeodomain-interacting protein kinase 2) up-regulates TP53 [nuclear factor] by phosphorylation at Ser46 (AMDDLMLsPDDIEQW).
  Evidence (PMID 17210684; Homo sapiens): Based on all these observations, it is legitimate to suggest that axin and daxx seem to adopt both parallel routes and a convergent means to activate p53. In either case, hipk2 seems to be the protein kinase that catalyzes the ser46 phosphorylation.
- MRE11/RAD50/NBS1 (complex: NBN, MRE11, RAD50) up-regulates Mitotic_checkpoint (phenotype) (indirect).
  Evidence (PMID 17713585): The mre11_rad50_nbs1 (mrn) complex is among the earliest respondents to dna double-strand breaks (dsbs). Current emerging structural and biological evidence suggests that MRN has 3 coupled critical roles in DSB sensing, stabilization, signaling, and effector scaffolding: (1) expeditious establishment of protein--nucleic acid tethering scaffolds for the recognition and stabilization of DSBs; (2) initiation of DSB sensing, cell-cycle checkpoint signaling cascades, and establishment of epigenetic marks via the ATM kinase; and (3) functional regulation of chromatin remodeling in the vicinity of a DSB.
- MRE11/RAD50/NBS1 (complex) up-regulates DNA_repair (phenotype) (indirect).
  Evidence (PMID 17713585): The mre11_rad50_nbs1 (mrn) complex is among the earliest respondents to dna double-strand breaks (dsbs). Current emerging structural and biological evidence suggests that MRN has 3 coupled critical roles in DSB sensing, stabilization, signaling, and effector scaffolding: (1) expeditious establishment of protein--nucleic acid tethering scaffolds for the recognition and stabilization of DSBs; (2) initiation of DSB sensing, cell-cycle checkpoint signaling cascades, and establishment of epigenetic marks via the ATM kinase; and (3) functional regulation of chromatin remodeling in the vicinity of a DSB.
- CyclinE/CDK2 (complex: CCNE2, CDK2) down-regulates the activity of RB1 by phosphorylation at Ser608 (TAADMYLsPVRSPKK).
  Evidence (PMID 10207050; C-33A cell): In the present assay, ΔP3,4HA repressed E2F-mediated transcription similarly to wild-type pRB, suggesting that phosphorylation at other sites on ΔP3,4HA can disrupt its interaction with E2F and that these two sites are not sufficient to regulate E2F binding on DNA. This result is consistent with another report which showed that mutation of the human sites 8 and 9 (human Ser608 and Ser612) repressed E2F-mediated transcription to the same level as wild-type pRB (2).   Surprisingly, no one CDK site regulated the interaction of pRB with E2F when E2F was bound to DNA. Instead, disruption of transcriptional repression resulted from accumulation of phosphate groups on the RB molecule.
- CyclinE/CDK2 (complex) up-regulates G1/S_transition (phenotype) (indirect).
  Evidence (PMID 21524151; Homo sapiens): In its hypophosphorylated state, pRb binds transcription factors of the E2F family which are required for cell cycle progression. As the level of CyclinD/Cdk4/6 complexes increases, pRb becomes phosphorylated and progression through G1 occurs. At a critical level of phosphorylation, E2F is released from pRb. This activates the transcription of CyclinE which complexes with Cdk2 to fully release pRb repression by further phosphorylation, establishing a positive feedback loop. E2F further promotes the transcription of S-phase genes. Thus, CyclinD/Cdk4/6 and CyclinE/Cdk2 together regulate S-phase entry via phosphorylating pRb, which controls pRb binding to E2F
- CyclinD/CDK4 (complex: CDK4, CCND1) down-regulates the activity of RB1 by phosphorylation at Thr826 (LPTPTKMtPRSRILV), Ser780 (STRPPTLsPIPHIPR), Ser788 (PIPHIPRsPYKFPSS), Ser795 (SPYKFPSsPLRIPGG), Thr5 (tPRKTAAT), Thr356 (DSFETQRtPRKSNLD).
  Evidence (PMID 9139732; Homo sapiens): We demonstrate that phosphorylation by either cdk2-cyclin a, which phosphorylates t821, or cdk4-cyclin d1, which phosphorylates threonine 826, can disable prb for subsequent binding of an lxcxe protein.
  Evidence (PMID 23336272; Homo sapiens, breast cancer cell): Cyclin d1 is known to activate cdk4, which then phosphorylates the rb protein, leading to cell cycle progression.
  Evidence (PMID 9139732; in vitro): In summary, we have shown evidence that CDK4-cyclin D1 phosphorylates Thr5, Ser249, Thr252, Thr356, Thr373, Ser788, Ser795, Ser807, Ser811, and Thr826 of pRB.
- RB1 (Retinoblastoma-associated protein) up-regulates Cell_cycle_block (phenotype) (indirect).
  Evidence (PMID 21524151; Homo sapiens): Consistent with this, the magnitude of the response (i.e. the fraction of cells undergoing arrest) appears to diminish the closer the cells are to the time of S-phase entry. The existence of a time gap between full pRb phosphorylation and S-phase entry is also consistent with the notion that E2F, once released from pRb, transcriptionally activates factors needed for S-phase entry, a process which likely requires a significant amount of time.
- RB1 down-regulates G1/S_transition (phenotype) (indirect).
  Evidence (PMID 21524151; Homo sapiens): In its hypophosphorylated state, pRb binds transcription factors of the E2F family which are required for cell cycle progression. As the level of CyclinD/Cdk4/6 complexes increases, pRb becomes phosphorylated and progression through G1 occurs. At a critical level of phosphorylation, E2F is released from pRb. This activates the transcription of CyclinE which complexes with Cdk2 to fully release pRb repression by further phosphorylation, establishing a positive feedback loop. E2F further promotes the transcription of S-phase genes. Thus, CyclinD/Cdk4/6 and CyclinE/Cdk2 together regulate S-phase entry via phosphorylating pRb, which controls pRb binding to E2F
- RB1 down-regulates the activity of E2F1 [nuclear factor] by binding.
  Evidence (PMID 8255752; Homo sapiens): E2f binds rb. E2f activation domain is the target for rb-induced repression. Rb can silence the 57 residue e2f activation domain. Rb can mask e2f residues involved in the activation process, possibly by mimicking a component of the transcriptional machinery
- CyclinB/CDK1 (complex: CDK1, CCNB1) up-regulates CDC25A by phosphorylation at Ser116 (PQKLLGCsPALKRSH).
  Evidence (PMID 12411508; Homo sapiens): Mitotic stabilization of cdc25a reflects its phosphorylation on ser17 and ser115 by cyclin b-cdk1, modifications required to uncouple cdc25a from its ubiquitin-proteasome-mediated turnover.
- CyclinB/CDK1 (complex) down-regulates Mitotic_checkpoint (phenotype) (indirect).
  Evidence (PMID 15549093): The critical target of the G2 checkpoint is the mitosis-promoting activity of the cyclin B/CDK1 kinase, whose activation after various stresses is inhibited by ATM/ATR, CHK1/CHK2 and/or p38-kinase-mediated subcellular sequestration, degradation and/or inhibition of the CDC25 family of phosphatases that normally activate CDK1 at the G2/M boundary
- CyclinB/CDK1 (complex) up-regulates G2/M_transition (phenotype) (indirect).
  Evidence (PMID 15549093): The critical target of the G2 checkpoint is the mitosis-promoting activity of the cyclin B/CDK1 kinase, whose activation after various stresses is inhibited by ATM/ATR, CHK1/CHK2 and/or p38-kinase-mediated subcellular sequestration, degradation and/or inhibition of the CDC25 family of phosphatases that normally activate CDK1 at the G2/M boundary
- MYC (Myc proto-oncogene protein) [nuclear factor] represses the expression of CDKN1A by transcriptional regulation.
  Evidence (PMID 12835716; Homo sapiens): C-myc also directly represses transcription of cdk kinase inhibitors including p27kip1, p21cip1, p15ink4b and p16ink4a
- MYC [nuclear factor] represses the expression of CDKN2A by transcriptional regulation.
  Evidence (PMID 12835716; Homo sapiens): C-myc also directly represses transcription of cdk kinase inhibitors including p27kip1, p21cip1, p15ink4b and p16ink4a
- G1/S_transition (phenotype) up-regulates DNA_replication (phenotype) (indirect).
  Evidence (PMID 21524151; Homo sapiens): In addition to the successive phosphorylation of pRb by active Cyclin/Cdk complexes, other factors can also impact upon S-phase entry Subsequently, the initiation of replication requires the formation of a pre-initiation complex (pre-IC) that is initiated by phosphorylation of Mcm2-7 by CyclinE/Cdk2 and DDK (Dbf4- and Drf1-dependent kinase) and recruitment of Cdc45 onto the chromatin (Figure 1). This recruitment is thought to be the critical step for the activation of the Mcm2-7 helicase activity and replication initiation. Finally, unwinding of the chromatin enables DNA-polymerase _ to initiate DNA synthesis and DNA-polymerase _ to continue replication
- CDKN2A (Cyclin-dependent kinase inhibitor 2A) down-regulates the activity of CyclinD/CDK4 (complex) by binding.
  Evidence (PMID 8891723; Homo sapiens): The first group, including p16ink4a, p15ink4b,p18ink4cand p19ink4d, is specific for the g1 cdks,cdk4and cdk6, inhibiting the kinase activity of cyclin d/cdk4-cdk6 complexes on prb.
  Evidence (PMID 11154267; Homo sapiens): Overexpression of p16INK4a in cells with functional pRb results in inhibition of both Cdk4- and Cdk6-associated kinase activity and pRb phosphorylation, with subsequent cell cycle arrest (46, 50). In addition, inhibition of D cyclin-Cdk4 complex formation by p16INK4a prevents sequestration of p21Cip1 and p27Kip1 by these complexes in early G1, leading to suppression of cyclin E-Cdk2 activity
- E2F1 (Transcription factor E2F1) [nuclear factor] increases the expression of CyclinE/CDK2 (complex) by transcriptional regulation (indirect).
  Evidence (PMID 8649818; Homo sapiens): We have found that cell cycle regulation of cyclin E transcription is mediated by E2F binding sites present in the promoter. The activity of this promoter can be regulated negatively by pRB.
- E2F1 [nuclear factor] increases the expression of CDC25A by transcriptional regulation (indirect).
  Evidence (PMID 11154267; Homo sapiens, MCF-7 cell): Expression of Cdc25A is transcriptionally regulated by Myc and E2F-1 , both of which are expressed in MCF-7 cells in response to estrogen
- E2F1 [nuclear factor] up-regulates G1/S_transition (phenotype) (indirect).
  Evidence (PMID 21524151; Homo sapiens): In its hypophosphorylated state, pRb binds transcription factors of the E2F family which are required for cell cycle progression. As the level of CyclinD/Cdk4/6 complexes increases, pRb becomes phosphorylated and progression through G1 occurs. At a critical level of phosphorylation, E2F is released from pRb. This activates the transcription of CyclinE which complexes with Cdk2 to fully release pRb repression by further phosphorylation, establishing a positive feedback loop. E2F further promotes the transcription of S-phase genes. Thus, CyclinD/Cdk4/6 and CyclinE/Cdk2 together regulate S-phase entry via phosphorylating pRb, which controls pRb binding to E2F

Genes: ABL1, AKT1, AKT2, AKT3, ATM, ATR, BRCA1, BUB1, CCNB1, CCND1, CCNE2, CDC25A, CDK1, CDK2, CDK4, CDKN1A, CDKN1B, CDKN2A, CHEK1, CHEK2, E2F1, GSK3B, HIPK2, MDM2, MRE11, MYC, NBN, PRKDC, RAD50, RAD51, RAD52, RB1, SMAD3, TP53